Gnat2 mouse PMID:29456141
GO-CAM causal activity model. Organism: Mus musculus.

Activities:
1. activity of Gnat2 [mutant phenotype: PMID 29456141]
   occurs in: retina [PMID 29456141]
   is causally upstream of or within response to light stimulus [mutant phenotype: PMID 29456141]
2. activity of Gnat2 [mutant phenotype: PMID 29456141]
   occurs in: OFF retinal ganglion cell [PMID 29456141]
   is causally upstream of or within response to light stimulus [mutant phenotype: PMID 29456141]

Gene products: Gnat2